Protein: FLOT2 (flotillin 2)
Organism: Homo sapiens
Source: PhosphoSitePlus regulatory sites
Protein type: Cell adhesion
UniProt: Q14254

Modified sites with a known effect (1):
- Y163 phosphorylation: DVYDKVDyLSSLGKT | domain Band_7 | process: endocytosis, altered | note: regulates FLOT2 internalization | PMID 19258392
